# ATG12
Type: protein
Organism: Homo sapiens
Identifier: O94817
Protein name: Ubiquitin-like protein ATG12

Targets:
1. ATG12 up-regulates Autophagosome_formation (phenotype) (indirect). PMID 23321721
2. ATG12 is a component of ATG12/5/16L1 (complex). PMID 18321988